Reaction catalysed:
- 4-demethyl-7-[(3S)-3-amino-3-carboxypropyl]wyosine(37) in tRNA(Phe) + S-adenosyl-L-methionine = 7-[(3S)-3-amino-3-carboxypropyl]wyosine(37) in tRNA(Phe) + S-adenosyl-L-homocysteine + H(+)
Rhea reactions: 4-demethyl-7-[(3S)-3-amino-3-carboxypropyl]wyosine(37) in tRNA(Phe) + S-adenosyl-L-methionine = 7-[(3S)-3-amino-3-carboxypropyl]wyosine(37) in tRNA(Phe) + S-adenosyl-L-homocysteine + H(+) (RHEA:36635)
Pathways recorded on its proteins:
- tRNA modification; wybutosine-tRNA(Phe) biosynthesis (11)

Swiss-Prot proteins (24 in 20 organisms):
- Aeropyrum pernix (strain ATCC 700893 / DSM 11879 / JCM 9820 / NBRC 100138 / K1): taw3 (Q9YDV3)
- Arabidopsis thaliana (Mouse-ear cress): At4g04670 (Q8W4K1)
- Archaeoglobus fulgidus (strain ATCC 49558 / DSM 4304 / JCM 9628 / NBRC 100126 / VC-16): taw3 (O28220)
- Bos taurus (Bovine): TYW3 (Q5E9U4)
- Danio rerio (Zebrafish) (Brachydanio rerio): tyw3 (Q6DHJ1)
- Homo sapiens (Human): TYW3 (Q6IPR3)
- Methanocaldococcus jannaschii (strain ATCC 43067 / DSM 2661 / JAL-1 / JCM 10045 / NBRC 100440) (Methanococcus jannaschii): taw3 (Q58905)
- Mus musculus (Mouse): Tyw3 (Q8BSA9)
- Oryza sativa subsp. japonica (Rice): Os07g0515000 (Q8H4D4)
- Pongo abelii (Sumatran orangutan) (Pongo pygmaeus abelii): TYW3 (Q5R5S9)
- Pyrococcus abyssi (strain GE5 / Orsay): taw3-1 (Q9V074), taw3-2 (Q9V1Y5)
- Pyrococcus furiosus (strain ATCC 43587 / DSM 3638 / JCM 8422 / Vc1): taw3-1 (Q8U1V7), taw3-2 (Q8TZG0)
- Pyrococcus horikoshii (strain ATCC 700860 / DSM 12428 / JCM 9974 / NBRC 100139 / OT-3): taw3-1 (O58796), taw3-2 (O59533)
- Saccharolobus solfataricus (strain ATCC 35092 / DSM 1617 / JCM 11322 / P2) (Sulfolobus solfataricus): taw3 (Q9UX16)
- Saccharomyces cerevisiae (strain ATCC 204508 / S288c) (Baker's yeast): TYW3 (P53177)
- Schizosaccharomyces pombe (strain 972 / ATCC 24843) (Fission yeast): tyw3 (Q9UTA5)
- Sus scrofa (Pig): TYW3 (Q19QT9)
- Thermococcus kodakarensis (strain ATCC BAA-918 / JCM 12380 / KOD1) (Pyrococcus kodakaraensis (strain KOD1)): taw3-1 (Q5JFK6), taw3-2 (Q5JES6)
- Thermococcus sibiricus (strain DSM 12597 / MM 739): taw3 (C6A5A3)
- Xenopus laevis (African clawed frog): tyw3 (Q641F8)

This is EC 2.1.1.282, tRNA(Phe) 7-[(3-amino-3-carboxypropyl)-4-demethylwyosine(37)-N(4)]-methyltransferase.
Other names: tRNA-yW synthesizing enzyme-3
Class: Transferases (EC 2.-.-.-) > Transferring one-carbon groups (EC 2.1.-.-) > Methyltransferases (EC 2.1.1.-)
Comments:
- The enzyme is involved in the biosynthesis of hypermodified tricyclic bases found at position 37 of certain tRNAs.
- These modifications are important for translational reading-frame maintenance.
- The enzyme is found in all eukaryotes and in some archaea, but not in bacteria.
- The eukaryotic enzyme is involved in the biosynthesis of wybutosine.
